Caption: Scheme for the bacilysocin biosynthetic pathway. The biosynthetic steps represented by the circled numbers 1, 2, and 3 have been well elucidated in E. coli and B. subtilis (for a review, see reference ) and are catalyzed by the enzymes CDP diglyceride synthase, phosphatidylglycerol-phosphate synthase, and phosphatidylglycerol-phosphate phosphatase, respectively.
Paper: Bacilysocin, a Novel Phospholipid Antibiotic Produced by Bacillus subtilis 168. Norimasa Tamehiro, et al. Antimicrob Agents Chemother. 2002 Feb;46(2):315-320. PMC127064, F7
Pathway figure: Scheme for the bacilysocin biosynthetic pathway
